Caption: Proposed pathway mediating protein overload-induced ET-1 expression. Ultrafiltered plasma proteins, by binding to specific receptors on podocyte surface, cause cytoskeleton rearrangement and new F-actin stress fiber formation via Rho kinase pathway. Rho kinase-triggered actin reorganization leads to FAK phosphorylation. FAK activation integrates signals from cytoskeleton to the downstream activation of NF-κB and Ap-1 which in turn translocate to the nucleus and promote pre-pro ET-1 gene transcription.
Paper: In Response to Protein Load Podocytes Reorganize Cytoskeleton and Modulate Endothelin-1 Gene . Marina Morigi, et al. Am J Pathol. 2005 May;166(5):1309-1320. PMC1606387, F12
Pathway figure: Proposed pathway mediating protein overload-induced ET-1 expression
